Candidate Homo sapiens genes, from OCR of the figure and alias matching: BCL2, BAX, EGF, ATM

Caption: A UVB-induced inherent cellular responses. UVB radiation leads human dermal fibroblasts to apoptosis in vitro and in vivo. UVB treatment induces in parallel the EGFR-Akt signaling pathway and the JNKs MAPKs which intervene with the phosphorylation of p53, part of the ROS-independent DNA damage response of the cells towards UVB genotoxicity. EGFR-Akt, JNKs, and ATM-p53 pathways seem to co-operate for the protection towards UVB radiation and the retention of a sufficient percentage of viable cells in the exposed population. This is evidenced by the increased loss of viability after Akt inhibition or siRNA-mediated knocking-down and the unmitigated cell death when directly (or indirectly through JNKs inhibition) impeding the activation of the ATM-p53 pathway. B Interplay of exogenously supplied photoprotective molecules with the intrinsic UVB-induced machinery to amplify the resistance of human skin fibroblasts against UVB radiation. Whereas the known anti-oxidant Trolox does not increase cell survival rate after UVB exposure, extra protection is conferred by other exogenously supplied molecules: suramin acts as a UV shield; EGF activates EGFR; SC79 enhances inherent cellular response (i.e., it activates further Akt and JNKs) and triggers Nrf2 activation downstream of Akt; sulforaphane induces Nrf2 activation independent of the Akt or JNKs signaling pathways. Nrf2-mediated protection by SC79 and sulforaphane is not based on ROS-scavenging and can be attributed to the transcription factor’s ability to safeguard genome integrity or to produce a protective extracellular matrix.
Paper: Activation of the JNKs/ATM-p53 axis is indispensable for the cytoprotection of dermal fibroblasts exposed to UVB radiation. Eleni Mavrogonatou, et al. Cell Death Dis. 2022 Jul;13(7):647. PMC9314411, F8
Pathway figure: Proposed model of the UVB-triggered biochemical pathways in human dermal fibroblasts
